Relations of Homo sapiens MTHFD1L in Recon X, through Pathway Commons
The pairs below are inferred automatically from reactions and complexes. Any citations are for those, not for the pair itself.

MTHFD1L catalyses a step that follows the step catalysed by AMT [PMID 8218174, 12937168, 15355973]; DLD [PMID 8218174, 12937168, 15355973]; GCSH [PMID 8218174, 12937168, 15355973]; GLDC [PMID 8218174, 12937168, 15355973]; MTHFD2 [PMID 8218174, 12937168]; PIPOX [PMID 8218174, 10444331, 12937168]; RRM1 [PMID 8218174, 8522195, 12207015, 12764149, 12937168]; RRM2 [PMID 8218174, 8522195, 12207015, 12764149, 12937168]; RRM2B [PMID 8218174, 8522195, 12207015, 12764149, 12937168]; SARDH [PMID 8218174, 10444331, 12937168]; SHMT2 [PMID 8218174, 8505317, 8611185, 8999870, 9038835, 12937168 and 3 more].
MTHFD1L catalyses a step that precedes the step catalysed by AMT [PMID 12937168, 15355973]; DLD [PMID 12937168, 15355973]; FPGS [PMID 10777604, 12937168]; GCSH [PMID 12937168, 15355973]; GLDC [PMID 12937168, 15355973]; MTHFD2 [PMID 8218174, 12937168, 16171773, 18804703]; PIPOX [PMID 10444331, 12937168]; SARDH [PMID 10444331, 12937168]; SHMT2 [PMID 8218174, 8505317, 8611185, 9038835, 12937168].
MTHFD1L controls consumption of (6R)-5,10-methenyltetrahydrofolate [PMID 8218174, 12937168]; (6R)-5,10-methylenetetrahydrofolate(2-) [PMID 8218174, 12937168]; (6S)-5,6,7,8-tetrahydrofolate(2-) [PMID 12937168]; 10-formyltetrahydrofolate(2-) [PMID 12937168]; formate [PMID 12937168, 16171773, 19948730].
MTHFD1L controls production of (6R)-5,10-methenyltetrahydrofolate [PMID 8218174, 12937168]; (6R)-5,10-methylenetetrahydrofolate(2-) [PMID 8218174, 12937168]; (6S)-5,6,7,8-tetrahydrofolate(2-) [PMID 12937168]; 10-formyltetrahydrofolate(2-) [PMID 12937168, 16171773, 19948730]; formate [PMID 12937168].